Target family: Prostanoid receptors
Class: G protein-coupled receptor

Members:
1. DP1 receptor: PTGDR (prostaglandin D2 receptor)
2. DP2 receptor: PTGDR2 (prostaglandin D2 receptor 2)
3. EP1 receptor: PTGER1 (prostaglandin E receptor 1)
4. EP2 receptor: PTGER2 (prostaglandin E receptor 2)
5. EP3 receptor: PTGER3 (prostaglandin E receptor 3)
6. EP4 receptor: PTGER4 (prostaglandin E receptor 4)
7. FP receptor: PTGFR (prostaglandin F receptor)
8. IP receptor: PTGIR (prostaglandin I2 receptor)
9. TP receptor: TBXA2R (thromboxane A2 receptor)